Hspa4l (MGI:MGI:107422)
GO-CAM causal activity model. Organism: Mus musculus.

Annotated activities:
- Hspa4l has protein binding; input Rabl2; occurs in testis [PMID 23055941]